Pathway: diglucosyl-diacylglycerol biosynthesis
Organism: Staphylococcus aureus (strain MW2)

Class: Glycolipid metabolism

Member: UTP--glucose-1-phosphate uridylyltransferase, gene gtaB (MW2419), UniProt Q8NUU9, EC 2.7.7.9
  alpha-D-glucose 1-phosphate + UTP + H(+) = UDP-alpha-D-glucose + diphosphate [RHEA:19889]
  Function: Catalyzes the formation of UDP-glucose from glucose-1-phosphate and UTP. This is an intermediate step in the biosynthesis of diglucosyl-diacylglycerol (Glc2-DAG), i.e. the predominant glycolipid found in the S.aureus membrane, which is also used as a membrane anchor for lipoteichoic acid (LTA) (By similarity).
Member: Phosphoglucomutase, gene pgcA (MW2411), UniProt Q8NUV4, EC 5.4.2.2
  alpha-D-glucose 1-phosphate = alpha-D-glucose 6-phosphate [RHEA:23536]
  Cofactors: Mg(2+)
  Function: Catalyzes the interconversion between glucose-6-phosphate and alpha-glucose-1-phosphate. This is the first step in the biosynthesis of diglucosyl-diacylglycerol (Glc2-DAG), i.e. the predominant glycolipid found in the S.aureus membrane, which is also used as a membrane anchor for lipoteichoic acid (LTA) (By similarity).
Member: Processive diacylglycerol beta-glucosyltransferase, gene ugtP (MW0898), UniProt Q8NXC3, EC 2.4.1.315
  a 1,2-diacyl-3-O-(beta-D-glucopyranosyl)-sn-glycerol + UDP-alpha-D-glucose = a 1,2-diacyl-3-O-(beta-D-Glc-(1->6)-beta-D-Glc)-sn-glycerol + UDP + H(+) [RHEA:39031]
  a 1,2-diacyl-sn-glycerol + UDP-alpha-D-glucose = a 1,2-diacyl-3-O-(beta-D-glucopyranosyl)-sn-glycerol + UDP + H(+) [RHEA:17285]
  Location: Cell membrane
  Evidence for the pathway: by sequence model
